Text mining of the figure suggests these Homo sapiens genes: AKT1, GNAL, GSK3A, GSK3B, GNAS, PIK3R4, PIK3CA, PIK3CB, PIK3R5, PIK3R3, AKT2, AKT3, PIK3CG, PIK3R6, PIK3CD

Caption: The possible role of DhHP-6 in type 2 diabetes experimental model. ROS impairs PI3K/AKT pathway. AKT stimulation phosphorylates and inactivates GSK-3, which subsequently results in inhibition of GS by phosphorylation. Inactivation of GS blocks glycogen synthesis and increases blood sugar. ROS, Reactive oxygen species; GSK-3, glycogen synthase kinase-3; GS, glycogen synthase.
Paper: Oral DhHP-6 for the Treatment of Type 2 Diabetes Mellitus. Kai Wang, et al. Int J Mol Sci. 2019 Mar;20(6):1517. PMC6470840, Figure 10
Pathway figure: Possible role of DhHP-6 in type 2 diabetes experimental model
